Pathway figure: Molecular Mechanisms of Cadmium-Induced Apoptosis in Fish Cells: A Review
Paper: Molecular Mechanisms of Cadmium-Induced Apoptosis in Fish Cells: A Review. Yun Dai, et al. Int J Mol Sci. 2026 May;27(9). PMC13164251, F5
Automatic matches of the figure's words to Homo sapiens gene names (unchecked): TNF, FADD, CD2, BID, BAX

Caption: Schematic diagram of the cadmium (Cd2+)-mediated death receptor pathway
